MNXR205216: reaction in the MetaNetX namespace

Reaction: UDP (MNXM1102128) + (Gal)3 (GalNac)1 (Glc)1 (GlcNac)1 (LFuc)1 (Cer)1 (MNXM1563975) = UDP-alpha-D-galactose (MNXM1104754) + Type-II-A-Antigen (MNXM1563857)
Not balanced or not checked.
Compounds:
- UDP (MNXM1102128; chebi:58223), C9H11N2O12P2, charge -3, SMILES O=C1C=CN([C@@H]2O[C@H](COP(=O)([O-])OP(=O)([O-])[O-])[C@@H](O)[C@H]2O)C(=O)N1
- (Gal)3 (GalNac)1 (Glc)1 (GlcNac)1 (LFuc)1 (Cer)1 (MNXM1563975; vmhM:galacgalfuc12gal14acglcgalgluside_hs), C65H112N3O37*, charge 0, SMILES [*]C(=O)N[C@@H](CO[C@@H]1O[C@H](CO)[C@@H](O[C@@H]2O[C@H](CO)[C@H](O[C@H]3O[C@H](CO)[C@H](O)[C@H](O[C@@H]4O[C@H](CO)[C@@H](O)[C@H](O[C@@H]5O[C@H](CO)[C@H](O)[C@H](O[C@H]6O[C@H](CO)[C@H](O)[C@H](O)[C@H]6NC(C)=O)[C@H]5O[C@@H]5O[C@@H](C)[C@@H](O)[C@@H](O)[C@@H]5O)[C@H]4NC(C)=O)[C@H]3O)[C@H](O)[C@H]2O)[C@H](O)[C@H]1O)[C@H](O)/C=C/CCCCCCCCCCCCC
- UDP-alpha-D-galactose (MNXM1104754; chebi:66914), C15H22N2O17P2, charge -2, SMILES O=C1C=CN([C@@H]2O[C@H](COP(=O)([O-])OP(=O)([O-])O[C@H]3O[C@H](CO)[C@H](O)[C@H](O)[C@H]3O)[C@@H](O)[C@H]2O)C(=O)N1
- Type-II-A-Antigen (MNXM1563857; vmhM:M03093), C59H102N3O32*, charge 0, SMILES [*]C(=O)N[C@@H](CO[C@@H]1O[C@H](CO)[C@@H](O[C@@H]2O[C@H](CO)[C@H](O)[C@H](O[C@@H]3O[C@H](CO)[C@@H](O)[C@H](O[C@@H]4O[C@H](CO)[C@H](O)[C@H](O[C@H]5O[C@H](CO)[C@H](O)[C@H](O)[C@H]5NC(C)=O)[C@H]4O[C@@H]4O[C@@H](C)[C@@H](O)[C@@H](O)[C@@H]4O)[C@H]3NC(C)=O)[C@H]2O)[C@H](O)[C@H]1O)[C@H](O)/C=C/CCCCCCCCCCCCC

The same reaction in each source database:
- VMH HMR_0885: UDP-D-galactose(2-) + Type-II-A-Antigen => UDP + (Gal)3 (GalNac)1 (Glc)1 (GlcNac)1 (LFuc)1 (Cer)1
